RHEA:32063: 8-oxo-dGDP phosphatase

Enzyme classification: EC 3.6.1.58, 8-oxo-dGDP phosphatase
Equation: 8-oxo-dGDP + H2O = 8-oxo-dGMP + phosphate + H(+)
Participants:
- 8-oxo-dGDP [8-oxo-dGDP(3−)]: CHEBI:63715; formula C10H12N5O11P2, charge -3; SMILES Nc1nc2c([nH]c(=O)n2[C@H]2C[C@H](O)[C@@H](COP(=O)([O-])OP(=O)([O-])[O-])O2)c(=O)[nH]1
- H2O [water]: CHEBI:15377; formula H2O, charge 0; SMILES O
- 8-oxo-dGMP [8-oxo-dGMP(2−)]: CHEBI:63224; formula C10H12N5O8P, charge -2; SMILES Nc1nc2c([nH]c(=O)n2[C@H]2C[C@H](O)[C@@H](COP(=O)([O-])[O-])O2)c(=O)[nH]1
- phosphate [hydrogenphosphate]: CHEBI:43474; formula HO4P, charge -2; SMILES O=P([O-])([O-])O
- H(+) [hydron]: CHEBI:15378; formula H, charge 1; SMILES [H+]
Reaction SMILES (left to right): N/C1=N/C2=C(NC(=O)N2[C@H]2C[C@H](O)[C@@H](COP(=O)([O-])OP(=O)([O-])[O-])O2)C(=O)N1.[H]O[H]>>N/C1=N/C2=C(NC(=O)N2[C@H]2C[C@H](O)[C@@H](COP(=O)([O-])[O-])O2)C(=O)N1.O=P([O-])([O-])O.[H+]
Status: approved, chemically balanced.
Gene Ontology function: GO:0044715 8-oxo-dGDP phosphatase activity
Cross-references: Reactome R-HSA-2395876.7; Reactome R-HSA-2395879.6; EcoCyc RXN-12816; MetaCyc RXN-12816; KEGG R09877
Comment: Possibly: RHEA:32066 part of RHEA:64979 (PMID:15576788)
Specific form of: a 2'-deoxyribonucleoside 5'-diphosphate + H2O = a 2'-deoxyribonucleoside 5'-phosphate + phosphate + H(+) (RHEA:64920)

Enzymes curated in Swiss-Prot (11 proteins, 8 organisms):
- Escherichia coli (strain K12): mutT, 8-oxo-dGTP diphosphatase (P08337; experimental; PMID:15850400)
- Homo sapiens (Human): NUDT18, 8-oxo-dGDP phosphatase NUDT18 (Q6ZVK8; physiological direction left-to-right; experimental; PMID:22556419); NUDT5, ADP-sugar pyrophosphatase (Q9UKK9; physiological direction left-to-right; experimental; PMID:12717453, PMID:17052728, PMID:19699693, PMID:21389046)
- Mycobacterium tuberculosis (strain ATCC 25618 / H37Rv): Rv1700, ADP-ribose pyrophosphatase (I6X235; experimental; PMID:23463507)
- Mycolicibacterium smegmatis (strain ATCC 700084 / mc(2)155) (Mycobacterium smegmatis): mutT1, 8-oxo-(d)GTP phosphatase (A0QUZ2; experimental; PMID:28375146)
- Danio rerio (Zebrafish) (Brachydanio rerio): nudt18, 8-oxo-dGDP phosphatase NUDT18 (Q568Q0; physiological direction left-to-right; by similarity)
- Mus musculus (Mouse): Nudt18, 8-oxo-dGDP phosphatase NUDT18 (Q3U2V3; physiological direction left-to-right; by similarity); Nudt5, ADP-sugar pyrophosphatase (Q9JKX6; physiological direction left-to-right; by similarity)
- Pongo abelii (Sumatran orangutan) (Pongo pygmaeus abelii): NUDT5, ADP-sugar pyrophosphatase (Q5RCY2; physiological direction left-to-right; by similarity)
- Rattus norvegicus (Rat): Nudt18, 8-oxo-dGDP phosphatase NUDT18 (Q641Y7; physiological direction left-to-right; by similarity); Nudt5, ADP-sugar pyrophosphatase (Q6AY63; physiological direction left-to-right; by similarity)

Literature: PMID:12717453, PMID:15850400, PMID:22556419, PMID:15576788, PMID:19699693, PMID:38944687, PMID:17052728, PMID:21389046, PMID:16002790
